2-glutathionyl-2-methylbut-3-en-1-ol dehydrogenase
KEGG ortholog K21101
Symbol: isoH
EC: 1.1.1.398

## Functional classification
  KEGG Orthology (KO) > Not Included in Pathway or Brite > Unclassified: metabolism > Enzymes with EC numbers
  Enzymes > 1. Oxidoreductases > 1.1  Acting on the CH-OH group of donors > 1.1.1  With NAD+ or NADP+ as acceptor > 1.1.1.398  2-glutathionyl-2-methylbut-3-en-1-ol dehydrogenase

## Cross-references
  COG: COG1028

## References
  van Hylckama Vlieg JE et al. Characterization of the gene cluster involved in isoprene metabolism in Rhodococcus sp. strain AD45. J Bacteriol 182:1956-63 (2000) doi:10.1128/JB.182.7.1956-1963.2000
  van Hylckama Vlieg JE et al. Purification of a glutathione S-transferase and a glutathione conjugate-specific dehydrogenase involved in isoprene metabolism in Rhodococcus sp. strain AD45. J Bacteriol 181:2094-101 (1999) doi:10.1128/JB.181.7.2094-2101.1999
